Pathway: menaquinone biosynthesis
Organism: Pseudomonas syringae pv. syringae (strain B728a)

Class: Quinol/quinone metabolism

Sub-pathway: menaquinol from 1,4-dihydroxy-2-naphthoate
Step 2 of 2: Ubiquinone/menaquinone biosynthesis C-methyltransferase UbiE, gene ubiE (Psyr_0389), UniProt Q4ZZG3, EC 2.1.1.163, 2.1.1.201
  a 2-demethylmenaquinol + S-adenosyl-L-methionine = a menaquinol + S-adenosyl-L-homocysteine + H(+) [RHEA:42640]
  a 2-methoxy-6-(all-trans-polyprenyl)benzene-1,4-diol + S-adenosyl-L-methionine = a 5-methoxy-2-methyl-3-(all-trans-polyprenyl)benzene-1,4-diol + S-adenosyl-L-homocysteine + H(+) [RHEA:28286]
  Function: Methyltransferase required for the conversion of demethylmenaquinol (DMKH2) to menaquinol (MKH2) and the conversion of 2-polyprenyl-6-methoxy-1,4-benzoquinol (DDMQH2) to 2-polyprenyl-3-methyl-6-methoxy-1,4-benzoquinol (DMQH2).
  Evidence for the pathway: by sequence model
